Relations of Homo sapiens GALNTL5 in Comparative Toxicogenomics Database, through Pathway Commons

GALNTL5 is affected by benzo[a]pyrene [PMID 27901495, 30157460]; trichostatin A [PMID 24935251]; valproic acid [PMID 24935251, 28001369].